EC 1.14.13.19: taxifolin 8-monooxygenase

Reaction catalysed:
- (2R,3R)-dihydroquercetin + NADH + O2 + H(+) = (2R,3R)-2,3-dihydrogossypetin + NAD(+) + H2O
- (2R,3R)-dihydroquercetin + NADPH + O2 + H(+) = (2R,3R)-2,3-dihydrogossypetin + NADP(+) + H2O
Comments:
- Converts a flavanol into a flavanone.
- Also acts on fustin, but not on catechin, quercetin or mollisacacidin.
Class: Oxidoreductases (EC 1.-.-.-) > Acting on paired donors, with incorporation or reduction of molecular oxygen. The oxygen incorporated need not be derived from O2 (EC 1.14.-.-) > With NADH or NADPH as one donor, and incorporation of one atom of oxygen (EC 1.14.13.-)
Rhea reactions: (2R,3R)-dihydroquercetin + NADH + O2 + H(+) = (2R,3R)-2,3-dihydrogossypetin + NAD(+) + H2O (RHEA:20385); (2R,3R)-dihydroquercetin + NADPH + O2 + H(+) = (2R,3R)-2,3-dihydrogossypetin + NADP(+) + H2O (RHEA:20389)
